Organism: Mus musculus
Source: miRTarBase
Content: experimentally tested microRNA to target interactions; genes are those of the organism named

Weak evidence from HITS-CLIP聽, PMID 24038734 (1):
- Pxdn (peroxidasin)

microRNA: hsa-miR-5739
